Organism: Aquifex aeolicus (strain VF5)

Sub-pathway: protoheme from protoporphyrin-IX
Step 1 of 1: Ferrochelatase, gene hemH (aq_948), UniProt O67083, EC 4.98.1.1
  heme b + 2 H(+) = protoporphyrin IX + Fe(2+) [RHEA:22584]
  Location: Cytoplasm
  Function: Catalyzes the ferrous insertion into protoporphyrin IX.
  Evidence for the pathway: by sequence model

Pathway: protoheme biosynthesis (porphyrin-containing compound metabolism) in Aquifex aeolicus (strain VF5).
